Compound: Retigabine
KEGG compound C13826
Also called: D-23129; N-(2-Amino-4-(4-fluorobenzylamino)-phenyl) carbamic acid ethyl ester

## Properties
Formula: C16H18FN3O2
Exact mass: 303.1383
Mol weight: 303.33

## Comment
Same as: D09569

## Cross-references
CAS: 150812-12-7
PubChem: 854071
PDB-CCD: FBX[PDBj]
NIKKAJI: J751.646K
